Reaction: Carbamyl 7 phospho 6 heptosyl 1 3 ethanolaminephosphate 2 phospho 4 heptosyl 1 5 kdo2 lipidA (MNXM1093228) + phosphate (MNXM9) = Phospho 6 heptosyl 1 3 ethanolaminephosphate 2 phospho 4 heptosyl 1 5 kdo2 lipidA (MNXM1093972) + carbamoyl phosphate (MNXM138)
Not balanced or not checked.
Compounds:
- Carbamyl 7 phospho 6 heptosyl 1 3 ethanolaminephosphate 2 phospho 4 heptosyl 1 5 kdo2 lipidA (MNXM1093228; biggM:icore_kt)
- phosphate (MNXM9; chebi:43474), HO4P, charge -2, SMILES [H]OP(=O)([O-])[O-]
- Phospho 6 heptosyl 1 3 ethanolaminephosphate 2 phospho 4 heptosyl 1 5 kdo2 lipidA (MNXM1093972; biggM:phethapphlipa)
- carbamoyl phosphate (MNXM138; chebi:58228), CH2NO5P, charge -2, SMILES [H]N([H])C(=O)OP(=O)([O-])[O-]

The same reaction in each source database:
- BiGG: H+ + Phosphate + Carbamyl    7  phospho    6  heptosyl  1 3  ethanolaminephosphate    2  phospho   4  heptosyl  1 5  kdo2 lipidA = Carbamoyl phosphate + Phospho    6  heptosyl  1 3  ethanolaminephosphate    2  phospho   4  heptosyl  1 5  kdo2 lipidA

Names: LPS heptose carbamoyltransferase LPS core P putida synthesis

Source identifiers: BiGG HEPCT
MetaNetX MNXR158129
